S-(N,N-diethylaminoethyl) isobutyl methylphosphothiolate
Cavia porcellus, Comparative Toxicogenomics Database, MeSH C451779

S-(N,N-diethylaminoethyl) isobutyl methylphosphothiolate results in decreased activity of protein:
- ACHE (PMID 19778239)

Interactions in context:
- asoxime chloride inhibits the reaction [S-(N,N-diethylaminoethyl) isobutyl methylphosphothiolate results in decreased activity of ACHE protein] (PMID 19778239, 20433814)
- N,N'-monomethylenebis(pyridiniumaldoxime) inhibits the reaction [S-(N,N-diethylaminoethyl) isobutyl methylphosphothiolate results in decreased activity of ACHE protein] (PMID 19778239, 20433814)
- pralidoxime inhibits the reaction [S-(N,N-diethylaminoethyl) isobutyl methylphosphothiolate results in decreased activity of ACHE protein] (PMID 19778239, 20433814)
